beta-D-ribose (Homo sapiens): relations recorded in HumanCyc
These relations were computed from reaction records, so a cited paper may support only one of the underlying steps.

beta-D-ribose is produced from alpha-D-ribose.
beta-D-ribose is used to produce aldehydo-D-ribose.